Organism: Micrococcineae
Source: RegPrecise 3
Regulator type: Transcription factor
Regulation mode: repressor
Genomes: Brevibacterium linens BL2 (8 genes); Leifsonia xyli subsp. xyli str. CTCB07 (7 genes); Renibacterium salmoninarum ATCC 33209 (9 genes); Kocuria rhizophila DC2201 (5 genes); Clavibacter michiganensis subsp. michiganensis NCPPB 382 (4 genes)
Most common sites: CCTGAACAGTGTTCAGT, CCTGAACAGTGTTCAAT, ATTGAACACTGTTCAGG, AGTGAACGCTGTTCAGG, GGTGAACACCGTTCAGT, ACTGAACGGTGTTCACC

Regulated gene orthologs, most conserved first:
- bioY (Substrate-specific component BioY of biotin ECF transporter): 4 of 5 genomes (BlinB01002267, Lxx20880, RSal33209_2106, CMM_1625)
- bioM (ATPase component BioM of energizing module of biotin ECF transporter): 4 of 5 genomes (BlinB01002268, Lxx20910, RSal33209_2107, CMM_1626)
- bioN (Transmembrane component BioN of energizing module of biotin ECF transporter): 4 of 5 genomes (BlinB01002269, Lxx20920, RSal33209_2108, CMM_1627)
- bioB (Biotin synthase (EC 2.8.1.6)): 3 of 5 genomes (BlinB01003681, RSal33209_0557, KRH_02440)
- bioA (Adenosylmethionine-8-amino-7-oxononanoate aminotransferase (EC 2.6.1.62)): 3 of 5 genomes (BlinB01003680, RSal33209_0558, KRH_02450)
- bioF (8-amino-7-oxononanoate synthase (EC 2.3.1.47)): 3 of 5 genomes (BlinB01003679, RSal33209_0560, KRH_02460)
- bioD (Dethiobiotin synthetase (EC 6.3.3.3)): 3 of 5 genomes (BlinB01003678, RSal33209_0562, KRH_02470)
- bioQ (Biotin repressor, TetR family): 3 of 5 genomes (Lxx20890, KRH_02430, CMM_1624)
- yhfT (Long-chain-fatty-acid--CoA ligase (EC 6.2.1.3)): 1 of 5 genomes (Lxx20870)
- yhfS (acetyl-coA acyltransferase): 1 of 5 genomes (Lxx20900)

Regulog: BioQ - Micrococcineae
Biological process: Biotin biosynthesis
Effector: Biotin
Regulator family: TetR
